MNXR190253: D-fructose transport via PEP:Pyr PTS

Reaction: beta-D-fructose 1-phosphate [side 1] + pyruvate [side 1] = beta-D-fructose [side 2] + phosphoenolpyruvate [side 1]
Mass and charge balanced. Transport between compartments.
Compounds:
- beta-D-fructose 1-phosphate (MNXM1104787; chebi:138881), C6H11O9P, charge -2, SMILES O=P([O-])([O-])OC[C@@]1(O)O[C@H](CO)[C@@H](O)[C@@H]1O
- pyruvate (MNXM23; chebi:15361), C3H3O3, charge -1, SMILES CC(=O)C(=O)[O-]
- beta-D-fructose (MNXM1364098; chebi:28645), C6H12O6, charge 0, SMILES OC[C@H]1O[C@](O)(CO)[C@@H](O)[C@@H]1O
- phosphoenolpyruvate (MNXM73; chebi:58702), C3H2O6P, charge -3, SMILES C=C(OP(=O)([O-])[O-])C(=O)[O-]

The same reaction in each source database:
- BiGG FRUpts (D-fructose transport via PEP:Pyr PTS): D-Fructose 1-phosphate [cytosol] + Pyruvate [cytosol] = Phosphoenolpyruvate [cytosol] + D-Fructose [extracellular]
- BiGG FRUptspp (D-fructose transport via PEP:Pyr PTS (periplasm)): D-Fructose 1-phosphate [cytosol] + Pyruvate [cytosol] = Phosphoenolpyruvate [cytosol] + D-Fructose [periplasm]
- ModelSEED rxn37577 (TRANS-RXN-158.cp.ecoexp.BETA-D-FRUCTOSE): Phosphoenolpyruvate [inside] + beta-D-Fructose [outside] = Pyruvate [inside] + D-fructose-1-phosphate [inside]
